Sulfur Metabolism (pathway)

ModelSEED model template for human. Each reaction is followed by the functional roles that bring it into a model.

H2O + Adenosine 3-5-bisphosphate => Phosphate + AMP (rxn00137; conditional)
  requires: 3'(2'),5'-bisphosphate nucleotidase (EC 3.1.3.7)
H2O + LACT <=> D-Glucose + Galactose (rxn00816; conditional)
  requires: Beta-galactosidase large subunit (EC 3.2.1.23) OR Beta-galactosidase (EC 3.2.1.23) OR Beta-galactosidase small subunit (EC 3.2.1.23) OR beta-galactosidase (EC 3.2.1.23)
3 H2O + H2S + 3 Oxidizedferredoxin <=> 6 H+ + Sulfite + 3 Reducedferredoxin (rxn05902; conditional)
  requires: Ferredoxin--sulfite reductase, bacillial type (EC 1.8.7.1) OR Ferredoxin--sulfite reductase (EC 1.8.7.1) OR Ferredoxin--sulfite reductase, actinobacterial type (EC 1.8.7.1)
H2O [inside] + ATP [inside] + Nitrate [outside] => ADP [inside] + Phosphate [inside] + H+ [inside] + Nitrate [inside] (rxn05171; conditional)
  requires: ABC-type nitrate/sulfonate/bicarbonate transport systems, periplasmic components
H2O [inside] + ATP [inside] + Taurine [outside] => ADP [inside] + Phosphate [inside] + H+ [inside] + Taurine [inside] (rxn05172; conditional)
  requires: (Alkanesulfonates-binding protein AND Alkanesulfonates ABC transporter ATP-binding protein AND Alkanesulfonates transport system permease protein) OR ABC-type nitrate/sulfonate/bicarbonate transport systems, periplasmic components OR Taurine transport ATP-binding protein tauB OR Taurine-binding periplasmic protein tauA OR Taurine transport system permease protein tauC
O2 + Taurine + FMNH2 => H2O + FMN + Sulfite + Aminoacetaldehyde (rxn05737; conditional)
  requires: Alkanesulfonate monooxygenase (EC 1.14.14.5)
H2O [inside] + ATP [inside] + butanesulfonate [outside] => ADP [inside] + Phosphate [inside] + H+ [inside] + butanesulfonate [inside] (rxn05512; conditional)
  requires: Alkanesulfonates-binding protein AND Alkanesulfonates ABC transporter ATP-binding protein AND Alkanesulfonates transport system permease protein
O2 + FMNH2 + butanesulfonate => H2O + FMN + Sulfite + Butanal (rxn08470; conditional)
  requires: Alkanesulfonate monooxygenase (EC 1.14.14.5)
H2O [inside] + ATP [inside] + ethanesulfonate [outside] => ADP [inside] + Phosphate [inside] + H+ [inside] + ethanesulfonate [inside] (rxn05552; conditional)
  requires: Alkanesulfonates-binding protein AND Alkanesulfonates ABC transporter ATP-binding protein AND Alkanesulfonates transport system permease protein
O2 + FMNH2 + ethanesulfonate => H2O + FMN + Acetaldehyde + Sulfite (rxn08469; conditional)
  requires: Alkanesulfonate monooxygenase (EC 1.14.14.5)
H2O [inside] + ATP [inside] + hexanesulfonate [outside] => ADP [inside] + Phosphate [inside] + H+ [inside] + hexanesulfonate [inside] (rxn05585; conditional)
  requires: Alkanesulfonates-binding protein AND Alkanesulfonates ABC transporter ATP-binding protein AND Alkanesulfonates transport system permease protein
O2 + FMNH2 + hexanesulfonate => H2O + FMN + Sulfite + hexanal (rxn10067; conditional)
  requires: Alkanesulfonate monooxygenase (EC 1.14.14.5)
H2O [inside] + ATP [inside] + Isethionate [outside] => ADP [inside] + Phosphate [inside] + H+ [inside] + Isethionate [inside] (rxn05594; conditional)
  requires: Alkanesulfonates-binding protein AND Alkanesulfonates ABC transporter ATP-binding protein AND Alkanesulfonates transport system permease protein
O2 + FMNH2 + Isethionate => H2O + FMN + Sulfite + Glycolaldehyde (rxn08467; conditional)
  requires: Alkanesulfonate monooxygenase (EC 1.14.14.5)
H2O [inside] + ATP [inside] + L-Cysteate [outside] => ADP [inside] + Phosphate [inside] + H+ [inside] + L-Cysteate [inside] (rxn05599; conditional)
  requires: Alkanesulfonates-binding protein AND Alkanesulfonates ABC transporter ATP-binding protein AND Alkanesulfonates transport system permease protein
H2O [inside] + ATP [inside] + MOPS [outside] => ADP [inside] + Phosphate [inside] + H+ [inside] + MOPS [inside] (rxn05620; conditional)
  requires: Alkanesulfonates-binding protein AND Alkanesulfonates ABC transporter ATP-binding protein AND Alkanesulfonates transport system permease protein
H2O [inside] + ATP [inside] + methanesulfonate [outside] => ADP [inside] + Phosphate [inside] + H+ [inside] + methanesulfonate [inside] (rxn05621; conditional)
  requires: Alkanesulfonates-binding protein AND Alkanesulfonates ABC transporter ATP-binding protein AND Alkanesulfonates transport system permease protein
H2O [inside] + ATP [inside] + Sulfoacetate [outside] => ADP [inside] + Phosphate [inside] + H+ [inside] + Sulfoacetate [inside] (rxn05656; conditional)
  requires: Alkanesulfonates-binding protein AND Alkanesulfonates ABC transporter ATP-binding protein AND Alkanesulfonates transport system permease protein
O2 + FMNH2 + Sulfoacetate => H2O + Glyoxalate + FMN + Sulfite (rxn08471; conditional)
  requires: Alkanesulfonate monooxygenase (EC 1.14.14.5)